Sildenafil Citrate
Oryctolagus cuniculus, Comparative Toxicogenomics Database, MeSH D000068677

Sildenafil Citrate analog results in decreased activity of protein:
- PDE5A (PMID 18393409)

Interactions in context:
- Sildenafil Citrate inhibits the reaction [[cupric chloride co-treated with Homocysteine] results in increased expression of PDE5A protein] (PMID 18097500)

Effects on cell and tissue processes:
- Sildenafil Citrate analog promotes the reaction [Nitric Oxide results in increased vasodilation], in Penis, Blood Vessels (PMID 18393409)
- Sildenafil Citrate analog promotes the reaction [Nitric Oxide results in increased vasodilation], in Aorta (PMID 18393409)
- Sildenafil Citrate analog results in increased vasodilation, in Aorta (PMID 18393409)
- Sildenafil Citrate analog results in increased vasodilation, in Penis, Blood Vessels (PMID 18393409)
